MNXR186785: reaction in the MetaNetX namespace

Reaction: 20-hydroxyecdysonate (MNXM147753) + Flavin (MNXM729101) + H2O (WATER) = 20-hydroxyecdysone-26-aldehyde (MNXM147754) + Reduced flavin (MNXM728242) + O2 (MNXM735438)
Not balanced or not checked.
Compounds:
- 20-hydroxyecdysonate (MNXM147753; metacycM:CPD-15602), C27H41O9, charge -1, SMILES CC(O)(CC[C@@H](O)C(C)(O)[C@H]1CC[C@@]2(O)C3=CC(=O)[C@@H]4C[C@@H](O)[C@@H](O)C[C@]4(C)[C@H]3CC[C@]12C)C(=O)[O-]
- Flavin (MNXM729101; seedM:cpd11630), C12H9N4O2*, charge 0, SMILES [*]N1C2=CC(C)=C(C)C=C2N=C2C(=O)NC(=O)N=C21
- H2O (WATER; mnx:WATER), H2O, charge 0, SMILES [H]O[H]
- 20-hydroxyecdysone-26-aldehyde (MNXM147754; metacycM:CPD-15603), C27H42O8, charge 0, SMILES CC(O)(C=O)CC[C@@H](O)C(C)(O)[C@H]1CC[C@@]2(O)C3=CC(=O)[C@@H]4C[C@@H](O)[C@@H](O)C[C@]4(C)[C@H]3CC[C@]12C
- Reduced flavin (MNXM728242; seedM:cpd21035), C12H11N4O2*, charge 0, SMILES [*]N1C2=CC(C)=C(C)C=C2NC2C(=O)NC(=O)N=C21
- O2 (MNXM735438; chebi:15379), O2, charge 0, SMILES O=O

The same reaction in each source database:
- ModelSEED rxn46286: O2 + Reduced flavin + 20-hydroxyecdysone-26-aldehyde = H2O + 2 H+ + Flavin + 20-hydroxyecdysonate
